Relations of Homo sapiens H4C2 in PhosphoSitePlus, through Pathway Commons

H4C2 has its phosphorylation controlled by PAK2 [PMID 16674116, 16807684, 17494752, 18212344, 18669648, 19690332 and 35 more]; TNK2 [PMID 17360941, 18083107, 19764811, 20068231, 20164059, 20833797 and 16 more]; TRPM6 [PMID 17644761, 28784805, 30270107].